Curated chemical-gene interactions, Comparative Toxicogenomics Database
Organism: Aquarana catesbeiana

Interactions in context:
- the compound inhibits the reaction [Triiodothyronine metabolite binds to THRA protein] (PMID 15590988)
- the compound inhibits the reaction [Triiodothyronine metabolite results in increased expression of THRA mRNA] (PMID 15590988)

Compound: Sulfobromophthalein (MeSH D013448)
